Relations of Homo sapiens prostaglandin F2alpha in Comparative Toxicogenomics Database, through Pathway Commons

prostaglandin F2alpha is produced from prostaglandin D2.